Therapeutic potential of targeting the PI3K pathway in pediatric brain tumors
The therapeutic potential of targeting the PI3K pathway in pediatric brain tumors. Hazel A. Rogers, et al. Oncotarget. 2017 Jan 10;8(2):2083-2095. PMC5356782, F1

Following activation of receptors, through ligands such as growth factors or cytokines, PI3K is recruited to the membrane where the regulatory subunit interacts with the receptor. The activated catalytic subunit converts PIP2 to PIP3. PTEN negatively regulates this reaction, converting PIP3 back to PIP2. PIP3 recruits AKT to the membrane where it is activated through phosphorylation. Once activated AKT regulates a range of targets, of which a small set of examples are presented, activating or inhibiting their action through phosphorylation.

Automatic matches of the figure's words to Homo sapiens gene names (unchecked): PTEN, MDM2, BAD, MTOR, CCND1
